A-1155463
Homo sapiens, Comparative Toxicogenomics Database, MeSH C000603579

Interactions in context:
- A-1155463 inhibits the reaction [[MET protein affects the susceptibility to HGF protein] affects the reaction [BRAF protein mutant form results in increased susceptibility to Vemurafenib]] (PMID 27689874)

Effects on cell and tissue processes:
- A-1155463 promotes the reaction [[BRAF protein mutant form results in increased susceptibility to Vemurafenib] which results in increased apoptotic process], in Skin, Cell Line, Tumor (PMID 27689874)
